Organism: Homo sapiens

Regulation collected from pathway and interaction resources:
- Signalling regulators without a cited paper, each inhibits [this gene product]: RAB7A [Wang]
- MITF (Microphthalmia-associated transcription factor) induces transcription of [this gene product] [GEREDB, GOA, PAZAR, SIGNOR, TFactS, TRRUST, DoRothEA confidence A; PMID 12819038, 19067971, 1999537, 20099279, 24769727]
- Binding partners, no direction known: [this gene product] [DIP, HINT, IntAct, Lit-BM-17; PMID 19666488, 21106765]

Intercellular roles and location: cell surface, extracellular, intracellular, plasma membrane transmembrane, secreted, transmembrane, transmembrane predicted

Target: PMEL
Identifier: P40967
Protein name: Melanocyte protein PMEL